Curated chemical-gene interactions, Comparative Toxicogenomics Database
Organism: Gallus gallus

Interactions in context:
- AVD protein binds to the compound (PMID 23603015)

Compound: ruthenocene (MeSH C016721)
